Automatic matches of the figure's words to Homo sapiens gene names (unchecked): ACO1, IDH1

Caption: Metabolic regulatory network of Osgs1;1 in rice roots by GAM visualization. Integrated metabolomic and transcriptomic network analysis of metabolite amounts and transcript abundance between Osgs1;1 mutant roots and wild type at the third-leaf stage. The enriched metabolomic/transcriptomic network highlights the most regulated subnetwork in the mutants in comparison with wild type, based on the GAM web application (; https://artyomovlab.wustl.edu/shiny/gam/). Metabolites and mRNAs whose levels were increased/upregulated (log2 FC > 0) or decreased/downregulated (log2 FC < 0) in the mutants versus wild type are represented as red (log2 FC > 0) or green (log2 FC < 0) nodes (metabolites) and links (reactions), respectively. Metabolite names with italic characters represent metabolites that were undetectable by gas chromatography-mass spectrometry-based metabolite profiling. Larger nodes and wider links indicate lower FDR values. Solid lines represent direct enzyme reactions between metabolites, whereas dashed lines indicate “main” reaction formula in one-to-one relationships of substrate-product pairs in the KEGG pathway maps for Arabidopsis. Gene names and metabolite names are listed in Supplemental Tables S8 and S9. We used transcript profiles of mutant NC2373 to represent Osgs1;1 mutant for the network analysis.
Paper: Cytosolic GLUTAMINE SYNTHETASE1;1 Modulates Metabolism and Chloroplast Development in Roots. Miyako Kusano, et al. Plant Physiol. 2020 Apr;182(4):1894-1909. PMC7140926, F6
Pathway figure: Metabolic regulatory network of Osgs1;1 in rice roots by GAM visualization
